Phenylethylamine metabolism

Organism: Pseudomonas aeruginosa PAO1
Source: PAMDB

Proteins
3-ketoacyl-CoA thiolase (fadA, PA3013); Fatty acid oxidation complex subunit alpha (fadB, PA3014); Betaine aldehyde dehydrogenase (betB, PA5373)

Metabolites
Oxygen; Coenzyme A; NADH; Phenylacetic acid; Water; NADP; NADPH; Pyrophosphate; Hydrogen peroxide; Ammonium; Phenylacetaldehyde; Phenylacetyl-CoA; Adenosine monophosphate; Hydrogen Ion; Adenosine triphosphate; NAD; Succinyl-CoA; Acetyl-CoA